MNXR161940: Phospholipid: diacylglycerol acyltransferase (16:0/20:5(5Z,8Z,11Z,14Z,17Z)/18:3(6Z,9Z,12Z))

Reaction: 1,2-Diacyl-sn-glycerol(16:0/20:5(5Z,8Z,11Z,14Z,17Z)) + Phosphatidylethanolamine(16:0/18:3(6Z,9Z,12Z)) = Triacylglycerol (16:0/20:5(5Z,8Z,11Z,14Z,17Z)/18:3(6Z,9Z,12Z)) + 1-hexadecanoyl-sn-glycero-3-phosphoethanolamine
Not balanced or not checked.

The same reaction in each source database:
- BiGG PLDAGAT_PALM_EPA_GLNA_PE_10_c (Phospholipid: diacylglycerol acyltransferase (16:0/20:5(5Z,8Z,11Z,14Z,17Z)/18:3(6Z,9Z,12Z))): 1-Acyl-sn-glycero-3-phosphoethanolamine (n-C16:0) + Triacylglycerol (16:0/20:5(5Z,8Z,11Z,14Z,17Z)/18:3(6Z,9Z,12Z)) = 1,2-Diacyl-sn-glycerol(16:0/20:5(5Z,8Z,11Z,14Z,17Z)) + Phosphatidylethanolamine(16:0/18:3(6Z,9Z,12Z))
